A compound

Properties
- Formula: C11H13ClN2
- Exact mass: 208.0767
- Mol weight: 208.69

Classification
- Natural toxins > Venoms > Frog venoms > Alkaloids

The compound described above: Epibatidine
KEGG compound C11690

Cross-references
- CAS: 140111-52-0
- PubChem: 13855
- ChEBI: 4803
- KNApSAcK: C00028244
- NIKKAJI: J555.524H
